Organism: Homo sapiens
Source: CORUM
Cell line: Drosophila melanogaster S2 cells
Purification: x-ray crystallography
Reference: PMID 27309818

Subunits (2):
- IZUMO1 (izumo sperm-oocyte fusion 1): Izumo sperm-egg fusion protein 1
- IZUMO1R (IZUMO1 receptor, JUNO): Sperm-egg fusion protein Juno

Complex: IZUMO1-IZUMO1R complex
At least two proteins, sperm IZUMO1 and egg JUNO, are essential for gamete recognition, fusion, or both.
Functions: fertilization; membrane
